Type: protein
Organism: Homo sapiens

Curated causal relations that act on it:
- phosphatidylinositol bisphosphate (small molecule) up-regulates the activity of [this protein] by chemical activation.
  Evidence (PMID 24363652; Homo sapiens, neuron): CAPS exhibits low affinity but functionally significant interactions with plasma membrane PIP2 via its central PH (pleckstrin homology) domain (82, 111). PIP2 enhanced CAPS stimulation of SNARE-dependent liposome fusion with wild-type but not with mutant PH domain CAPS proteins
- LRRK2 (Leucine-rich repeat serine/threonine-protein kinase 2) up-regulates the quantity of [this protein] by transcriptional regulation (indirect).
  Evidence (PMID 28647363; Homo sapiens): This approach enabled us to disclose a differential effect of high levels of LRRK2 and aSyn on [this protein] promoter activity. Specifically, [this protein] transcriptional activity was enhanced by high cellular levels of LRRK2 and reduced by overexpression of aSyn. Consistently, [this protein] mRNA levels were diminished in aSyn overexpressing cells.
- SNCA (Alpha-synuclein) down-regulates the quantity of [this protein] by transcriptional regulation (indirect).
  Evidence (PMID 28647363; Homo sapiens): This approach enabled us to disclose a differential effect of high levels of LRRK2 and aSyn on [this protein] promoter activity. Specifically, [this protein] transcriptional activity was enhanced by high cellular levels of LRRK2 and reduced by overexpression of aSyn. Consistently, [this protein] mRNA levels were diminished in aSyn overexpressing cells.

Regulated entity: CADPS2
Identifier: Q86UW7
Protein name: Calcium-dependent secretion activator 2